2-deoxy-D-ribose 1-phosphate degradation in Streptococcus pneumoniae (strain JJA)

Class: Carbohydrate degradation

Sub-pathway: D-glyceraldehyde 3-phosphate and acetaldehyde from 2-deoxy-alpha-D-ribose 1-phosphate
Step 1 of 2: Phosphopentomutase, gene deoB (SPJ_0767), UniProt C1CDH7, EC 5.4.2.7
  2-deoxy-alpha-D-ribose 1-phosphate = 2-deoxy-D-ribose 5-phosphate [RHEA:27658]
  alpha-D-ribose 1-phosphate = D-ribose 5-phosphate [RHEA:18793]
  Cofactors: Mn(2+)
  Location: Cytoplasm
  Evidence for the pathway: by sequence model
Step 2 of 2: Deoxyribose-phosphate aldolase, gene deoC (SPJ_0780), UniProt C1CDJ0, EC 4.1.2.4
  2-deoxy-D-ribose 5-phosphate = D-glyceraldehyde 3-phosphate + acetaldehyde [RHEA:12821]
  Location: Cytoplasm
  Evidence for the pathway: by sequence model
